# PIKFYVE, phosphoinositide kinase, FYVE finger containing (Homo sapiens)

Lipid-related gene in the LIPID MAPS Proteome Database (LMP002149). Gene ID 200576. UniProt Q9Y2I7.

Synonyms: CFD; FAB1; HEL37; PIP5K; PIP5K3; ZFYVE29
Alternate names: 1-phosphatidylinositol 3-phosphate 5-kinase; PIPkin-III; type III PIP kinase; epididymis luminal protein 37; zinc finger, FYVE domain containing 29; 1-phosphatidylinositol-3-phosphate 5-kinase; phosphatidylinositol 3-phosphate 5-kinase type III; phosphatidylinositol-3-phosphate/phosphatidylinositol 5-kinase, type III
Map Location: 2q34
EC Number: 2.7.1.150
Summary: Phosphorylated derivatives of phosphatidylinositol (PtdIns) regulate cytoskeletal functions, membrane trafficking, and receptor signaling by recruiting protein complexes to cell- and endosomal-membranes. Humans have multiple PtdIns proteins that differ by the degree and position of phosphorylation of the inositol ring. This gene encodes an enzyme (PIKfyve; also known as phosphatidylinositol-3-phosphate 5-kinase type III or PIPKIII) that phosphorylates the D-5 position in PtdIns and phosphatidylinositol-3-phosphate (PtdIns3P) to make PtdIns5P and PtdIns(3,5)biphosphate. The D-5 position also can be phosphorylated by type I PtdIns4P-5-kinases (PIP5Ks) that are encoded by distinct genes and preferentially phosphorylate D-4 phosphorylated PtdIns. In contrast, PIKfyve preferentially phosphorylates D-3 phosphorylated PtdIns. In addition to being a lipid kinase, PIKfyve also has protein kinase activity. PIKfyve regulates endomembrane homeostasis and plays a role in the biogenesis of endosome carrier vesicles from early endosomes. Mutations in this gene cause corneal fleck dystrophy (CFD); an autosomal dominant disorder characterized by numerous small white flecks present in all layers of the corneal stroma. Histologically, these flecks appear to be keratocytes distended with lipid and mucopolysaccharide filled intracytoplasmic vacuoles. Alternative splicing results in multiple transcript variants encoding distinct isoforms.[provided by RefSeq, May 2010]
Catalytic Activity: ATP + 1-phosphatidyl-1D-myo-inositol 3- phosphate = ADP + 1-phosphatidyl-1D-myo-inositol 3,5-bisphosphate.
Disease: Corneal dystrophy, fleck (CFD) [MIM
Function: The PI(3,5)P2 regulatory complex regulates both the synthesis and turnover of phosphatidylinositol 3,5-bisphosphate (PtdIns(3,5)P2). Catalyzes the phosphorylation of phosphatidylinositol 3-phosphate on the fifth hydroxyl of the myo- inositol ring, to form phosphatidylinositol 3,5-bisphosphate. Required for endocytic-vacuolar pathway and nuclear migration. Plays a role in the biogenesis of endosome carrier vesicles (ECV)/ multivesicular bodies (MVB) transport intermediates from early endosomes.
Ptm: Phosphorylated in response to insulin at Ser-318 in a protein kinase B (PKB)-dependent manner. {ECO
Similarity: Contains 1 DEP domain. {ECO
Similarity: Contains 1 FYVE-type zinc finger.
Similarity: Contains 1 PIPK domain. {ECO
Subcellular Location: Endosome membrane . Note=Mainly associated with membranes of the late endocytic pathway.
Subunit: Component of the PI(3,5)P2 regulatory complex/PAS complex, at least composed of PIKFYVE, FIG4 and VAC14. VAC14 nucleates the assembly of the complex and serves as a scaffold.
KEGG pathways: Phagosome
Reactome pathways: Synthesis of PIPs at the early endosome membrane; Synthesis of PIPs at the Golgi membrane; Synthesis of PIPs at the late endosome membrane
GO function: 1-phosphatidylinositol-3-phosphate 5-kinase activity (IEA); 1-phosphatidylinositol-4-phosphate 5-kinase activity (TAS); ATP binding (IEA); phosphatidylinositol-3,5-bisphosphate 5-phosphatase activity (TAS); zinc ion binding (IEA)
GO process: cellular protein metabolic process (IEA); intracellular signal transduction (IEA); myelin assembly (IEA); phosphatidylinositol-3-phosphate biosynthetic process (TAS); phosphatidylinositol biosynthetic process (TAS); phosphatidylinositol phosphorylation (TAS); phospholipid metabolic process (TAS); protein localization to nucleus (IMP); retrograde transport, endosome to Golgi (IMP); small molecule metabolic process (TAS)
GO component: cell-cell junction (IEA); cytoplasmic vesicle (IEA); cytosol (IEA); early endosome membrane (IDA); endosome membrane (IDA); Golgi membrane (TAS); late endosome membrane (TAS); membrane raft (IDA); perinuclear region of cytoplasm (IEA); vesicle membrane (IEA)
Domains: Chaperonin Cpn60/TCP-1; DEP domain; FYVE zinc finger; GroEL-like apical domain; Phosphatidylinositol-4-phosphate 5-kinase, C-terminal; Phosphatidylinositol-4-phosphate 5-kinase, N-terminal domain; Phosphatidylinositol-4-phosphate 5-kinase, core; Phosphatidylinositol-4-phosphate 5-kinase, core, subgroup; TCP-1-like chaperonin intermediate domain; Winged helix-turn-helix DNA-binding domain; Zinc finger, FYVE-related; Zinc finger, FYVE/PHD-type; Zinc finger, RING/FYVE/PHD-type